Axin/GSK3  (beta catenin phosphrylation (pre-destruction complex))
Signalling relations curated in SPIKE. Organism: Homo sapiens.
Axin, APC, GSK3 and CK1 collectively promote
beta-catenin phosphorylation for degradation by beta-Trcp.

- Complex with members: GSK3B, APC, CTNNB1, CSNK1A1, GSK3A, AXIN1, AXIN2
- Upstream: DVL inhibits (-) Axin/GSK3  by physical interaction, acting on GSK3B [Liu 2005, PMID 16303557]
- Upstream: TSC1-TSC2 inhibits (-) Axin/GSK3  by physical interaction, acting on GSK3B [Mak 2005, PMID 15972957]
- Downstream: Axin/GSK3  activates (+) GSK3B by physical interaction [Balaraman 2006, PMID 16568235]